Triacylglycerol Metabolism (SMP0002469, PW002695)

Organism: Saccharomyces cerevisiae
Category: Metabolite Pathway / Metabolic

Description
A triglyceride (TG, triacylglycerol, TAG, or triacylglyceride) is an ester derived from glycerol and three fatty acids. The biosynthesis of triacylglycerol is localized to the endoplasmic reticulum membrane and starts with glycerol 3-phosphate reacting with acyl-CoA through a glycerol-3-phosphate O-acyltransferase resulting in the release of LPA. This, in turn, reacts with an acyl-CoA through a lipase complex resulting in the release of CoA and phosphatidic acid. Phosphatidic acid reacts with water through a phosphatidic acid phosphohydrolase 1 resulting in the release of a phosphate and a diacylglycerol. This reaction can be reversed through a CTP-dependent diacylglycerol kinase. The diacylglycerol reacts in the endoplasmic reticulum with an acyl-CoA through a diacylglycerol O-acyltransferase resulting in the release of coenzyme A and a triacylglycerol. Triacylglycerol metabolism begins with a reaction with water through lipase resulting in the release of a fatty acid, hydrogen ion, and a diacylglycerol. Diacylglycerol then reacts with a lipase 3 resulting in the release of a fatty acid and a monoacylglycerol. Monoacylglycerol reacts with monoglyceride lipase resulting in the release of a fatty acid in glycerol.

Proteins
Lipase 3 (TGL3, P40308); Lipase 2 (TGL2, P54857); Lipase 5 (TGL5, Q12043); Lipase 4 (TGL4, P36165); Diacylglycerol O-acyltransferase 1 (DGA1, Q08650); Sterol esterase TGL1 (TGL1, P34163); Monoglyceride lipase (YJU3, P28321); Glycerol-3-phosphate O-acyltransferase 2 (GPT2, P36148); Glycerol-3-phosphate O-acyltransferase 1 (SCT1, P32784); acyl-CoA:lyso-phospholipid acyltransferase (ALE1, Q08548); Probable 1-acyl-sn-glycerol-3-phosphate acyltransferase (SLC1, P33333); Lysophosphatidic acid:oleoyl-CoA acyltransferase 1 (LOA1, Q06508); glycerol-3-phosphate O-acyltransferase / dihydroxyacetone phosphate acyltransferase (GPT2, P36148); CTP-dependent diacylglycerol kinase 1 (DGK1, Q12382); Phosphatidic acid phosphohydrolase 1 (PAH1, P32567)

Metabolites
CDP; Coenzyme A; Cytidine triphosphate; DG(16:0/16:0/0:0); Fatty Acid; Glycerol; Glycerol 3-phosphate; Hydrogen Ion; LPA(16:0/0:0); MG(16:0/0:0/0:0); PA(16:0/16:0); Palmitic acid; Phosphate; TG(16:0/16:0/16:0); Water; long-chain fatty acyl-CoA

Reactions and transport
1. long-chain fatty acyl-CoA + Glycerol 3-phosphate => Coenzyme A + LPA(16:0/0:0); catalyst: Glycerol-3-phosphate O-acyltransferase (SCT1, GPT2), glycerol-3-phosphate O-acyltransferase / dihydroxyacetone phosphate acyltransferase (GPT2); EC 2.3.1.15,2.3.1.42; in Cytosol
2. long-chain fatty acyl-CoA + LPA(16:0/0:0) => PA(16:0/16:0) + Coenzyme A; catalyst: oleoyl-CoA: lysophosphatidate acyltransferase (SLC1, TGL4, LOA1, ALE1, TGL5); EC 2.3.1.23,2.3.1.51; in Cytosol
3. PA(16:0/16:0) + Water => Phosphate + DG(16:0/16:0/0:0); catalyst: Phosphatidic acid phosphohydrolase 1 (PAH1); EC 3.1.3.4; in Cytosol
4. Water + DG(16:0/16:0/0:0) => Palmitic acid + Hydrogen Ion + MG(16:0/0:0/0:0); catalyst: Lipase 3 (TGL3); EC 3.1.1.3
5. Water + MG(16:0/0:0/0:0) => Glycerol + Palmitic acid + Hydrogen Ion; catalyst: Monoglyceride lipase (YJU3); EC 3.1.1.23
6. MG(16:0/0:0/0:0) + DG(16:0/16:0/0:0) => TG(16:0/16:0/16:0); in Endoplasmic Reticulum
7. TG(16:0/16:0/16:0) + Water => DG(16:0/16:0/0:0) + Hydrogen Ion + Fatty Acid; catalyst: triacylglycerol lipase complex (TGL1, TGL2, TGL5, TGL4, TGL3); EC 3.1.1.13; in Cytosol
8. DG(16:0/16:0/0:0) + long-chain fatty acyl-CoA => Coenzyme A + TG(16:0/16:0/16:0); catalyst: Diacylglycerol O-acyltransferase 1 (DGA1); EC 2.3.1.20,2.3.1.22; in Cytosol
9. Cytidine triphosphate + DG(16:0/16:0/0:0) => PA(16:0/16:0) + CDP + Hydrogen Ion; catalyst: CTP-dependent diacylglycerol kinase 1 (DGK1); EC 2.7.1.174; in Endoplasmic Reticulum Membrane

References
PMID 10515935, PMID 16916618, PMID 16267052, PMID 22345606, PMID 17971454, PMID 8437575, PMID 9169872, PMID 18458076, PMID 8896266, PMID 9169874, PMID 11751875, PMID 24374639, PMID 15713625, PMID 1574929, PMID 8196765